RHEA:64476: 4-[(2E,7S,8E,10E,13R,14R,16E,18E)-14-ethyl-7,13-dihydroxy-2,16,18-trimethylicosa-2,8,10,16,18-pentaenoyl]-2-methylidene-5-oxo-2,5-dihydro-1H-pyrrol-3-olate = 4-[(1R,2R,4aS,5S,8aR)-2-[(2R,3R,5E,7E)-3-ethyl-2-hydroxy-5,7-dimethylnona-5,7-dien-1-yl]-5-hydroxy-1-methyl-1,2,4a,5,6,7,8,8a-octahydronaphthalene-1-carbonyl]-2-methylidene-5-oxo-2,5-dihydro-1H-pyrrol-3-olate

Participants:
- 4-[(2E,7S,8E,10E,13R,14R,16E,18E)-14-ethyl-7,13-dihydroxy-2,16,18-trimethylicosa-2,8,10,16,18-pentaenoyl]-2-methylidene-5-oxo-2,5-dihydro-1H-pyrrol-3-olate: CHEBI:155854; formula C30H42NO5, charge -1; SMILES C=C1NC(=O)C(C(=O)/C(C)=C/CCC[C@H](O)/C=C/C=C/C[C@@H](O)[C@H](CC)C/C(C)=C/C(C)=C/C)=C1[O-]
- 4-[(1R,2R,4aS,5S,8aR)-2-[(2R,3R,5E,7E)-3-ethyl-2-hydroxy-5,7-dimethylnona-5,7-dien-1-yl]-5-hydroxy-1-methyl-1,2,4a,5,6,7,8,8a-octahydronaphthalene-1-carbonyl]-2-methylidene-5-oxo-2,5-dihydro-1H-pyrrol-3-olate: CHEBI:155855; formula C30H42NO5, charge -1; SMILES C=C1NC(=O)C(C(=O)[C@@]2(C)[C@@H]3CCC[C@H](O)[C@H]3C=C[C@H]2C[C@@H](O)[C@H](CC)C/C(C)=C/C(C)=C/C)=C1[O-]
Reaction SMILES (left to right): C=C1NC(=O)C(C(=O)/C(C)=C/CCC[C@H](O)/C=C/C=C/C[C@@H](O)[C@H](CC)C/C(C)=C/C(C)=C/C)=C1[O-]>>[H][C@@]12CCC[C@H](O)[C@@]1([H])C=C[C@@H](C[C@@H](O)[C@H](CC)C/C(C)=C/C(C)=C/C)[C@@]2(C)C(=O)C1=C([O-])C(=C)NC1=O
Status: approved, chemically balanced.

Enzymes curated in Swiss-Prot (1 proteins, 1 organisms):
- Streptomyces rugosporus: pyrE3, Dialkyldecalin synthase (K7QRJ5; physiological direction left-to-right; experimental; PMID:25730548)

Literature: PMID:25730548
